Adenosine 5'-pentaphosphate (cpd21431) in ModelSEED biochemistry

formula C10H12N5O19P5, charge -6, mass 667.0; SMILES Nc1ncnc2c1ncn2[C@@H]1O[C@H](COP(=O)([O-])OP(=O)([O-])OP(=O)([O-])OP(=O)([O-])OP(=O)([O-])[O-])[C@@H](O)[C@H]1O; InChIKey WYJWVZZCMBUPSP-KQYNXXCUSA-H

Synonyms: 5'-O-[({[({[(phosphonatooxy)phosphinato]oxy}phosphinato)oxy]phosphinato}oxy)phosphinato]adenosine; adenosine 5'-pentaphosphate hexa-anion; adenosine pentaphosphate

KEGG C20198; MetaCyc CPD-11561; ChEBI 63813

Formed in:
- H2O + P1,P6-Bis(5'-adenosyl)hexaphosphate => AMP + 2 H+ + Adenosine 5'-pentaphosphate (rxn16719, EC 3.6.1.60)
Consumed in:
- H2O + Adenosine 5'-pentaphosphate => Phosphate + H+ + Adenosine tetraphosphate (rxn21269, EC 3.6.1.14)